SA00025
Homo sapiens, Comparative Toxicogenomics Database, MeSH C000605003

Interactions in context:
- SA00025 binds to and results in increased activity of NR4A2 protein (PMID 31175960)
